Organism: Bos taurus (Bovine)

Member: Protein phosphatase Mn(2+)-dependent 1K, gene PPM1K, UniProt Q2PC20, EC 3.1.3.16, 3.1.3.52
  O-phospho-L-seryl-[3-methyl-2-oxobutanoate dehydrogenase] + H2O => L-seryl-[3-methyl-2-oxobutanoate dehydrogenase] + phosphate [RHEA:77247]
  O-phospho-L-seryl-[protein] + H2O => L-seryl-[protein] + phosphate [RHEA:20629]
  Cofactors: Mn(2+)
  Location: Mitochondrion matrix
  Function: Serine/threonine-protein phosphatase component of macronutrients metabolism. Forms a functional kinase and phosphatase pair with BCKDK, serving as a metabolic regulatory node that coordinates branched-chain amino acids (BCAAs) with glucose and lipid metabolism via two distinct phosphoprotein targets: mitochondrial BCKDHA subunit of the branched-chain alpha-ketoacid dehydrogenase (BCKDH) complex and cytosolic ACLY, a lipogenic enzyme of Krebs cycle (By similarity). At high levels of branched-chain ketoacids, dephosphorylates and activates mitochondrial BCKDH complex, a multisubunit complex consisting of three multimeric components each involved in different steps of BCAA catabolism: E1 composed of BCKDHA and BCKDHB, E2 core composed of DBT monomers, and E3 composed of DLD monomers. Tightly associates with the E2 component of BCKDH complex and dephosphorylates BCKDHA on Ser-347 (By similarity). Regulates the reversible phosphorylation of ACLY in response to changes in cellular carbohydrate abundance such as occurs during fasting to feeding metabolic transition. At fasting state, appears to dephosphorylate ACLY on Ser-455 and inactivate it. Refeeding stimulates MLXIPL/ChREBP transcription factor, leading to increased BCKDK to PPM1K expression ratio, phosphorylation and activation of ACLY that ultimately results in the generation of malonyl-CoA and oxaloacetate immediate substrates of de novo lipogenesis and gluconeogenesis, respectively (By similarity). Recognizes phosphosites having SxS or RxxS motifs and strictly depends on Mn(2+) ions for the phosphatase activity. Regulates Ca(2+)-induced opening of mitochondrial transition pore and apoptotic cell death (By similarity).
  Evidence for the pathway: by similarity

Pathway: Protein modification in Bos taurus (Bovine).
